iCN718: SPRMD transport
Organism: Acinetobacter baumannii AYE
1 reaction.

- ATP C10H12N5O13P3 [cytosol] + H2O [cytosol] + Spermidine [extracellular space] → ADP C10H12N5O10P2 [cytosol] + H+ [cytosol] + Phosphate [cytosol] + Spermidine [cytosol]. Spermidine transport via ABC system (EC 3.6.3.31), no gene assigned.